Impact of high dietary protein on lipid metabolism in porcine adipose tissue at body weight 100 kg
Impact of dietary protein on lipid metabolism-related gene expression in porcine adipose tissue. Sumei Zhao, et al. Nutr Metab (Lond). 2010;7:6-6. PMC2827416, F6

Impact of high dietary protein on lipid metabolism in porcine adipose tissue at body weight 100 kg. ↑: up-regulation of gene expression or increased concentration of metabolites. ↓: down-regulation of gene expression or enzyme activity or decreased concentration of metabolite. +: enhanced metabolic pathway; -: diminished metabolic pathway. At body weight 30 kg, there were no differences except that gene expression of FAS was up-regulated.

Possible Homo sapiens genes, matched automatically to the figure's text: LPL, FAS, TG
